MNXR118890: reaction in the MetaNetX namespace

Reaction: D-allose (MNXM732104) = D-allopyranose (MNXM732105)
Mass and charge balanced.

The same reaction in each source database:
- MetaCyc RXN-14747: D-allopyranose <=> aldehydo-D-allose
